MEX3A (Homo sapiens): relations recorded in Comparative Toxicogenomics Database
Gene-to-gene relations here were derived automatically, often by joining two papers through a shared chemical. They need not mean that one gene acts on the other.

MEX3A has its expression controlled by FGF2 [PMID 37664457]; NOG [PMID 27188386]; RGS2 [PMID 34170685].
MEX3A is affected by 17beta-estradiol [PMID 20660070]; 4,4'-sulfonyldiphenol [PMID 31601247]; Copper [PMID 20971185]; Delta(9)-tetrahydrocannabinol [PMID 29691375]; FR900359 [PMID 37730182]; Licochalcone B [PMID 33647349]; N(alpha)-methyl-L-tryptophan [PMID 31054353]; aristolochic acid A [PMID 33212167]; benzo[a]pyrene [PMID 27901495]; calcitriol [PMID 21592394]; dorsomorphin [PMID 27188386]; entinostat [PMID 27188386]; lead(0) [PMID 28903495]; melphalan [PMID 22363485]; progesterone [PMID 20660070]; ribonucleotide; sunitinib [PMID 31533062]; testosterone [PMID 21592394]; valproic acid [PMID 19101580, 23179753, 24383497, 24935251, 25979313, 26272509 and 4 more]; vorinostat [PMID 27188386].